Acacia (JP19/NF)
KEGG drug D02779
Also called: Powdered acacia (JP19)

Properties:
  Source: Acacia senegal
  Component: Arabic acid

Efficacy:
  Pharmaceutic aid (emulsifying, suspending, vehicle, viscosity-increasing)

Classification:
  Therapeutic category of drugs in Japan > 7  Agents not mainly for therapeutic purpose > 71  Dispensing medicines > 711  Excipients > 7119  Others
  Crude drugs > Dicot plants: rosids > Fabaceae (pea family)
  Drugs listed in the Japanese Pharmacopoeia > Crude drugs

Comment:
  Fabaceae (pea family) Acacia milk
  Major component: Arabic acid
  Therapeutic category: 7119
  Product: D02779<JP>

Cross-references:
  CAS: 9000-01-5
  PubChem: 17396937
  J-GLOBAL: J2.523.247J J203.711D
